KRTAP17-1
Organism: Homo sapiens
Identifier: Q9BYP8
Protein name: Keratin-associated protein 17-1

Regulation collected from pathway and interaction resources:
- Binding partners, no direction known: LCE2B [HuRI, IntAct; PMID 32296183]

Intercellular roles and location: intracellular